Metabolic Engineering of Cofactor F420 Production in Mycobacterium smegmatis
Metabolic Engineering of Cofactor F420 Production in Mycobacterium smegmatis . Ghader Bashiri, et al. PLoS One. 2010;5(12):e15803. PMC3012119, F2

The FbiA, B and C are Mycobacterial proteins whereas the CofA, B, C, D, E, G and H are Archaeal proteins involved in the biosynthetic reactions. The pathway to formation of the activated phospholactate moiety (LPPG) is yet to be experimentally established in Mycobacteria. In some Archaeal species an α–linked terminal glutamate residue caps the γ–linked poly–glutamate tail, the addition of which is catalyzed by CofF.
